# Bilateral Cryptorchidism
Organism: Homo sapiens
Source: DisGeNet, disease

Members (9):
1. ATRX, BCL2L1, CASP3, CBL, CHRM3, GPX4, HSD3B2, INSL3, RXFP2